Glucosinolate biosynthesis (pathway)

ModelSEED model template for archaea, version 6. Each reaction is followed by the functional roles that bring it into a model.

2-(2'-Methylthio)ethylmalate <=> 3-(2'-Methylthio)ethylmalate (rxn13975; conditional)
2 NADPH + 2 O2 + 2 H+ + Homomethionine => 3 H2O + 2 NADP + CO2 + 4-Methylthiobutanaldoxime (rxn13984; conditional)
NADPH + O2 + H+ + L-Cysteine + 4-Methylthiobutanaldoxime => 2 H2O + NADP + S-(4-Methylthiobutylthiohydroximoyl)-L-cysteine (rxn14273; gapfilling)
H2O + S-(4-Methylthiobutylthiohydroximoyl)-L-cysteine <=> NH3 + Pyruvate + H+ + 4-Methylthiobutylthiohydroximate (rxn14339; gapfilling)
UDP-glucose + H+ + 4-Methylthiobutylthiohydroximate <=> UDP + 3-Methylthiopropyl-desulfoglucosinolate (rxn14074; conditional)
3-phosphoadenylylsulfate + 3-Methylthiopropyl-desulfoglucosinolate <=> Adenosine 3-5-bisphosphate + H+ + Glucoiberverin (rxn14133; gapfilling)
3-phosphoadenylylsulfate + p-Hydroxybenzyldesulphoglucosinolate <=> Adenosine 3-5-bisphosphate + H+ + Sinalbin (rxn14025; gapfilling)
3-phosphoadenylylsulfate + Desulfoglucotropeolin <=> Adenosine 3-5-bisphosphate + H+ + Glucotropeolin (rxn02300; conditional)
2 NADPH + 2 O2 + 2 H+ + Dihomomethionine => 3 H2O + 2 NADP + CO2 + 5-Methylthiopentanaldoxime (rxn13986; conditional)
H2O + S-(Phenylacetothiohydroximoyl)-L-cysteine <=> NH3 + Pyruvate + H+ + Phenylthioacetohydroximate (rxn14068; gapfilling)
UDP-glucose + H+ + Phenylthioacetohydroximate <=> UDP + Desulfoglucotropeolin (rxn02299; conditional)
H2O + Acetyl-CoA + 9-Methylthio-2-nonanoic acid => CoA + H+ + 2-(7'-Methylthio)heptylmalate (rxn14102; conditional)
2-(7'-Methylthio)heptylmalate <=> 3-(7'-Methylthio)heptylmalate (rxn14156; conditional)
2 NADPH + 2 O2 + 2 H+ + L-Homophenylalanine => 3 H2O + 2 NADP + CO2 + 3-Phenylpropionaldoxim (rxn14127; conditional)
H2O + S-(Hydroxyphenylacetothiohydroximoyl)-L-cysteine <=> NH3 + Pyruvate + p-Hydroxyphenylacetothiohydroximate (rxn14130; gapfilling)
UDP-glucose + p-Hydroxyphenylacetothiohydroximate <=> UDP + p-Hydroxybenzyldesulphoglucosinolate (rxn14194; conditional)
2 NADPH + 2 O2 + 2 H+ + Hexahomomethionine => 3 H2O + 2 NADP + CO2 + 9-Methylthiononanaldoxime (rxn14161; conditional)
2 NADPH + 2 O2 + 2 H+ + L-Valine => 3 H2O + 2 NADP + CO2 + Isobutyraldehyde oxime (rxn14165; conditional)
H2O + Acetyl-CoA + 2-Oxo-5-methylthiopentanoic acid => CoA + H+ + 2-(3'-Methylthio)propylmalate (rxn14183; conditional)
2-(3'-Methylthio)propylmalate <=> 3-(3'-Methylthio)propylmalate (rxn14248; conditional)
H2O + Acetyl-CoA + 2-Oxo-7-methylthioheptanoic acid => CoA + H+ + 2-(5'-Methylthio)pentylmalate (rxn14205; conditional)
2-(5'-Methylthio)pentylmalate <=> 3-(5'-Methylthio)pentylmalate (rxn14278; conditional)
2 NADPH + 2 O2 + 2 H+ + Pentahomomethionine => 3 H2O + 2 NADP + CO2 + 8-Methylthiooctanaldoxime (rxn14237; conditional)
2 NADPH + 2 O2 + 2 H+ + Trihomomethionine => 3 H2O + 2 NADP + CO2 + 6-Methylthiohexanaldoxime (rxn14285; conditional)
2 NADPH + 2 O2 + 2 H+ + Tetrahomomethionine => 3 H2O + 2 NADP + CO2 + 7-Methylthioheptanaldoxime (rxn14305; conditional)
H2O + Acetyl-CoA + 2-Oxo-6-methylthiohexanoic acid => CoA + H+ + 2-(4'-Methylthio)butylmalate (rxn14308; conditional)
2-(4'-Methylthio)butylmalate <=> 3-(4'-Methylthio)butylmalate (rxn14059; conditional)
H2O + Acetyl-CoA + 8-Methylthio-2-octanoic acid => CoA + H+ + 2-(6'-Methylthio)hexylmalate (rxn14347; conditional)
2-(6'-Methylthio)hexylmalate <=> 3-(6'-Methylthio)hexylmalate (rxn13995; conditional)
2 NADPH + 2 O2 + 2 H+ + L-Leucine => 3 H2O + 2 NADP + CO2 + 3-Methylbutyraldehyde oxime (rxn14376; conditional)
3-phosphoadenylylsulfate + 4-Methylthiobutyl-desulfoglucosinolate <=> Adenosine 3-5-bisphosphate + H+ + Glucoerucin (rxn14362; gapfilling)